Relations between molecules in a Homo sapiens pathway from INOH.
Pathway Commons derived these pairs by rule from the database's reactions. Any PMIDs belong to those reactions, and may not test the pair. Where INOH names a whole class, such as kinases, every member is listed, tested or not.

- Each of L-glutamic acid, L-glutamine is consumed under control of GLUL.
- ammonia is consumed under control of GLUL [PMID 19073408, 19088795, 20064933].
- Each of L-glutamic acid, ammonia is used to produce L-glutamine.
- L-glutamine is used to produce ATP, L-glutamic acid, ammonia.
- GLUL controls production of L-glutamic acid, L-glutamine, ammonia.
- Each of Orthophosphate, ADP reacts with L-glutamine.
- L-glutamic acid reacts with ammonia.

Genes (1): GLUL
Small molecules (6): ADP; ATP; L-glutamic acid; L-glutamine; Orthophosphate; ammonia

Pathway: ATP + L-Glutamic acid + NH3 = ADP + L-Glutamine + Orthophosphate ( Arginine and Proline metabolism )